TAX1BP3 (Homo sapiens): relations recorded in Comparative Toxicogenomics Database
Pathway Commons computed the links between genes from records about chemicals. Many just mean that two genes share a chemical or a treatment in the cited papers.

TAX1BP3 has its expression controlled by INS [PMID 28628672]; NOG [PMID 27188386]; TGFB1 [PMID 30165855].
TAX1BP3 is affected by 17beta-estradiol [PMID 30165855]; 2,2',4,4',5,5'-hexachlorobiphenyl [PMID 20638727]; 2,3,7,8-tetrachlorodibenzodioxine [PMID 20106945, 21632981]; 3-isobutyl-1-methyl-7H-xanthine [PMID 28628672]; 4-phenylbutyric acid [PMID 14583596]; 5-fluorouracil [PMID 16709241]; CGP 52608 [PMID 28238834]; FR900359 [PMID 37730182]; Licochalcone B [PMID 33647349]; Selenium [PMID 19244175]; Vitamin E [PMID 19244175]; acrylamide [PMID 32763439]; aflatoxin B1 [PMID 20106945]; benzo[a]pyrene [PMID 21632981, 22228805, 22316170, 27901495, 32234424]; benzo[a]pyrene diol epoxide I [PMID 19150397]; bis(2-ethylhexyl) phthalate [PMID 31163220]; bisphenol A [PMID 28628672]; butane-2,3-dione [PMID 30710127]; cadmium atom [PMID 24376830]; caffeine [PMID 35688186]; camptothecin [PMID 17374387]; carbamazepine [PMID 25979313]; chloropicrin [PMID 26352163, 28476498]; cisplatin [PMID 27392435]; cobalt dichloride [PMID 19320972, 19376846].
TAX1BP3 is affected by coumarin [PMID 35688186]; daunorubicin [PMID 17374387]; dexamethasone [PMID 28628672]; diazinon [PMID 22964155]; dorsomorphin [PMID 27188386]; doxorubicin [PMID 29803840]; ethyl methanesulfonate [PMID 23649840]; etoposide [PMID 17374387]; formaldehyde [PMID 23649840]; indometacin [PMID 28628672]; ivermectin [PMID 32959892]; methyl methanesulfonate [PMID 23649840]; phenylmercury acetate [PMID 26272509, 27188386]; progesterone [PMID 18037150]; temozolomide [PMID 31758290]; thapsigargin [PMID 22378314]; trichostatin A [PMID 26272509, 27188386]; tris(2-butoxyethyl) phosphate [PMID 29024780]; tunicamycin [PMID 22378314]; valproic acid [PMID 25979313, 29154799]; vorinostat [PMID 27188386].
TAX1BP3 is in a complex with RORA.